Glucose-6-Phosphate
Rattus norvegicus, Comparative Toxicogenomics Database, MeSH D019298

Effects on cell and tissue processes:
- [oxyphylla A affects canonical glycolysis] which results in increased abundance of Glucose-6-Phosphate, in PC12 Cells (PMID 39233265)
- 4-hydroxy-3-(4-(2-hydroxyphenyl)phenyl)-6-oxo-7H-thieno(2,3-b)pyridine-5-carbonitrile promotes the reaction [[Dihydroxyacetone results in increased glucose 6-phosphate metabolic process] which results in increased abundance of Glucose-6-Phosphate], in Liver, Hepatocytes, Cells, Cultured (PMID 31974165)
- 4-hydroxy-3-(4-(2-hydroxyphenyl)phenyl)-6-oxo-7H-thieno(2,3-b)pyridine-5-carbonitrile promotes the reaction [[[Glucose co-treated with S 4048] results in increased glucose 6-phosphate metabolic process] which results in increased abundance of Glucose-6-Phosphate], in Liver, Hepatocytes, Cells, Cultured (PMID 31974165)
- 4-hydroxy-3-(4-(2-hydroxyphenyl)phenyl)-6-oxo-7H-thieno(2,3-b)pyridine-5-carbonitrile promotes the reaction [[Glucose results in increased glucose 6-phosphate metabolic process] which results in increased abundance of Glucose-6-Phosphate], in Liver, Hepatocytes, Cells, Cultured (PMID 31974165)
- [4-hydroxy-3-(4-(2-hydroxyphenyl)phenyl)-6-oxo-7H-thieno(2,3-b)pyridine-5-carbonitrile results in decreased glucose 6-phosphate metabolic process] which results in decreased abundance of Glucose-6-Phosphate, in Liver, Hepatocytes, Cells, Cultured (PMID 31974165)
- 5-((6-chloro-5-(1-methylindol-5-yl)-1H-benzimidazol-2-yl)oxy)-2-methylbenzoic acid promotes the reaction [[[Dihydroxyacetone co-treated with S 4048] results in increased glucose 6-phosphate metabolic process] which results in increased abundance of Glucose-6-Phosphate], in Liver, Hepatocytes, Cells, Cultured (PMID 31974165)
- Adenosine Monophosphate analog inhibits the reaction [[[Glucose co-treated with S 4048] results in increased glucose 6-phosphate metabolic process] which results in increased abundance of Glucose-6-Phosphate], in Liver, Hepatocytes, Cells, Cultured (PMID 31974165)
- Adenosine Monophosphate analog inhibits the reaction [[Glucose results in increased glucose 6-phosphate metabolic process] which results in increased abundance of Glucose-6-Phosphate], in Liver, Hepatocytes, Cells, Cultured (PMID 31974165)
- [Adenosine Monophosphate analog results in increased glucose 6-phosphate metabolic process] which results in decreased abundance of Glucose-6-Phosphate, in Liver, Hepatocytes, Cells, Cultured (PMID 31974165)
- [Amiodarone affects glucose 6-phosphate metabolic process] which results in increased abundance of Glucose-6-Phosphate, in Liver (PMID 32084307)
- Berberine inhibits the reaction [[[Glucose co-treated with S 4048] results in increased glucose 6-phosphate metabolic process] which results in increased abundance of Glucose-6-Phosphate], in Liver, Hepatocytes, Cells, Cultured (PMID 31974165)
- [Dihydroxyacetone results in increased glucose 6-phosphate metabolic process] which results in increased abundance of Glucose-6-Phosphate, in Liver, Hepatocytes, Cells, Cultured (PMID 31974165)
- Dinitrophenols inhibits the reaction [[[Glucose co-treated with S 4048] results in increased glucose 6-phosphate metabolic process] which results in increased abundance of Glucose-6-Phosphate], in Liver, Hepatocytes, Cells, Cultured (PMID 31974165)
- [[Glucose co-treated with S 4048] affects glucose 6-phosphate metabolic process] which results in increased abundance of Glucose-6-Phosphate, in Liver, Hepatocytes, Cells, Cultured (PMID 31974165)
- [Glucose results in increased glucose 6-phosphate metabolic process] which results in increased abundance of Glucose-6-Phosphate, in Liver, Hepatocytes, Cells, Cultured (PMID 31974165)
- Metformin inhibits the reaction [[Dihydroxyacetone results in increased glucose 6-phosphate metabolic process] which results in increased abundance of Glucose-6-Phosphate], in Liver, Hepatocytes, Cells, Cultured (PMID 31974165)
- Metformin inhibits the reaction [[[Glucose co-treated with S 4048] results in increased glucose 6-phosphate metabolic process] which results in increased abundance of Glucose-6-Phosphate], in Liver, Hepatocytes, Cells, Cultured (PMID 31974165)
- Metformin inhibits the reaction [[Glucose results in increased glucose 6-phosphate metabolic process] which results in increased abundance of Glucose-6-Phosphate], in Liver, Hepatocytes, Cells, Cultured (PMID 31974165)
- Metformin inhibits the reaction [[Xylitol results in increased glucose 6-phosphate metabolic process] which results in increased abundance of Glucose-6-Phosphate], in Liver, Hepatocytes, Cells, Cultured (PMID 31974165)
- [Metformin results in increased glucose 6-phosphate metabolic process] which results in increased abundance of Glucose-6-Phosphate, in Liver, Hepatocytes, Cells, Cultured (PMID 31974165)
- Rotenone inhibits the reaction [[[Glucose co-treated with S 4048] results in increased glucose 6-phosphate metabolic process] which results in increased abundance of Glucose-6-Phosphate], in Liver, Hepatocytes, Cells, Cultured (PMID 31974165)
- [S 4048 results in decreased glucose 6-phosphate metabolic process] which results in increased abundance of Glucose-6-Phosphate, in Liver, Hepatocytes, Cells, Cultured (PMID 31974165)
- [Xylitol results in increased glucose 6-phosphate metabolic process] which results in increased abundance of Glucose-6-Phosphate, in Liver, Hepatocytes, Cells, Cultured (PMID 31974165)
- 4-hydroxy-3-(4-(2-hydroxyphenyl)phenyl)-6-oxo-7H-thieno(2,3-b)pyridine-5-carbonitrile promotes the reaction [[[Dihydroxyacetone co-treated with S 4048] results in increased glucose metabolic process] which results in increased abundance of Glucose-6-Phosphate], in Liver, Hepatocytes, Cells, Cultured (PMID 31974165)
- Adenosine Monophosphate analog promotes the reaction [[[Dihydroxyacetone co-treated with S 4048] results in increased glucose metabolic process] which results in increased abundance of Glucose-6-Phosphate], in Liver, Hepatocytes, Cells, Cultured (PMID 31974165)
- [[Dihydroxyacetone co-treated with S 4048] results in increased glucose metabolic process] which results in increased abundance of Glucose-6-Phosphate, in Liver, Hepatocytes, Cells, Cultured (PMID 31974165)
- Metformin inhibits the reaction [[[Dihydroxyacetone co-treated with S 4048] results in increased glucose metabolic process] which results in increased abundance of Glucose-6-Phosphate], in Liver, Hepatocytes, Cells, Cultured (PMID 31974165)
- [Glucose results in increased glycolytic process through glucose-6-phosphate] which results in increased abundance of Glucose-6-Phosphate, in Liver, Hepatocytes, Cells, Cultured (PMID 31974165)
